Hydrogen peroxide inducible clone-5 sustains NADPH oxidase-dependent reactive oxygen species-c-jun N-terminal kinase signaling in hepatocellular carcinoma
Hydrogen peroxide inducible clone-5 sustains NADPH oxidase-dependent reactive oxygen species-c-jun N-terminal kinase signaling in hepatocellular carcinoma. Jia-Ru Wu, et al. Oncogenesis. 2019 Aug;8(8):40. PMC6684519, Fig. 7

According to the data shown in this report, Hic-5 can be induced by ROS-JNK pathway and transactivated by c-jun and AP4 which may in turn interact with Rac1 and Traf4, and Pyk2 triggering activation of NADPH oxidase, ROS generation and JNK phosphorylation thus sustaining the signal transduction. In this way, Hic-5 may play a central role in mediating the positive feedback ROS-JNK signaling circuit which upregulates Snail, Zeb-1, and MMP-9 and downregulate E-cadherin for triggering HCC migration and progression of HCC

Text mining of the figure suggests these Homo sapiens genes: TRAF4, CDH1, NDUFA13, ZEB1
